A human gene variant entry

Variations:
- mutations; OmimVar: 607951

Networks:
- Regulation of kinetochore-microtubule interactions (nt06515)

Diseases:
- Mosaic variegated aneuploidy syndrome (H01288)

The variant described above: CEP57 mutation
KEGG variant 9702v1, Homo sapiens
Type: Loss of function
Gene: CEP57  centrosomal protein 57

References:
- Snape K et al. Mutations in CEP57 cause mosaic variegated aneuploidy syndrome. Nat Genet 43:527-9 (2011) doi:10.1038/ng.822
